SynGO synapse annotation of Gabrb2
Organism: Rattus norvegicus
Type: Gene Ontology causal activity model
Rationale: GABA B2 subunit detection in Globus pallidus synapses. 11/9/2017 Pim - Literal: " At asymmetric synapses, the majority (85%) of the synapse-associated immunogold particles were located at the edges of the synapse (Fig. 5B), accounting for 34% and 51% for pre- and postsynaptic sites, respectively (Fig. 4B), with only 15% located in the main body (Fig. 5A). However, at symmetric synapses, most (89%) GABAB2 immunogold particles were localized in the main body of the synapses (Fig. 5C-E); 41% associated with the presynaptic membrane and 48% with the postsynaptic membrane (Fig. 4B)". Experimental description: p.341: Sprague-Dawley rats (Charles River, Margate, Kent; 200 -250 g) used in the present study were maintained on a 12 hour light/dark cycle with free access to food and water. Environmental conditions for housing of the rats, and all procedures performed on them, were in accordance with the Animals (Scientific Procedures) Act 1986 (UK) and in accordance with the European Communities Council Directive (80/609/EEC). All efforts were made to minimize the suffering of the animals. -- Highlighted 11 Aug 2017

Annotated activities:
1. activity of Gabrb2 [PMID 15174078]
   occurs in: postsynaptic specialization membrane (part of GABA-ergic synapse (part of globus pallidus)) [PMID 15174078]

Gene products: Gabrb2